3-dehydro-2,22-dideoxyecdysone,reduced adrenodoxin:oxygen oxidoreductase (22-hydroxylating)
KEGG reaction R08138

Equation
2,22-Dideoxy-3-dehydroecdysone + Oxygen + 2 Reduced adrenal ferredoxin + 2 H+ <=> 3-Dehydro-2-deoxyecdysone + 2 Oxidized adrenal ferredoxin + H2O

Compounds
  H2O (C00001, H2O)
  Oxygen (C00007, O2)
  H+ (C00080, H)
  Reduced adrenal ferredoxin (C00662)
  Oxidized adrenal ferredoxin (C00667)
  3-Dehydro-2-deoxyecdysone (C16497, C27H42O5)
  2,22-Dideoxy-3-dehydroecdysone (C16498, C27H42O4)

Substrate-product pairs
  3-Dehydro-2-deoxyecdysone / 2,22-Dideoxy-3-dehydroecdysone (RC00773)

Pathways
  Insect hormone biosynthesis (map00981)

Enzymes
  3-dehydro-2,22-dideoxyecdysone 22-hydroxylase (EC 1.14.15.44)
  (EC 1.14.-.-)

Orthologs
  3-dehydro-2,22-dideoxyecdysone 22-hydroxylase (DIB, CYP302A1, K10721)

Comment
  CYP302A1: 22-hydroxylase
